Relations of Homo sapiens (R)-mevalonate in Recon X, through Pathway Commons
The pairs below are inferred automatically from reactions and complexes. Any citations are for those, not for the pair itself.

(R)-mevalonate is produced from (3S)-3-hydroxy-3-methylglutaryl-CoA [PMID 2991281, 3745272, 3883347, 6833883, 10698924, 11108725 and 3 more].
(R)-mevalonate is used to produce (3S)-3-hydroxy-3-methylglutaryl-CoA [PMID 3745272, 3883347, 10698924, 11108725, 12454262]; (R)-5-phosphonatomevalonate(3-) [PMID 1377680, 6833883, 11111075, 11111079, 14730012, 17015489 and 1 more].
(R)-mevalonate reacts with coenzyme A(4-) [PMID 3745272, 3883347, 10698924, 11108725, 12454262].